Automatic matches of the figure's words to Homo sapiens gene names (unchecked): RHO, UCP2, NQO1
Automatic matches of the figure's words to Mus musculus gene names (unchecked): Och, Rho, Ucp2, Nq1

Caption: Schematic illustration of the molecular mechanisms and pathways of BBR in reducing oxidative stress and inflammation. (1) BBR could inhibit oxidative stress by upregulation of SOD, UCP2 and downregulation of NADPH oxidase expression, which was possible to be mediated by the SIRT1/FOXO or AMPK pathway. (2) BBR administration induced the activation of the Nrf2 pathway, which was crucial for the antioxidant and anti-inflammatory activities of BBR. The effect of BBR on Nrf2 relied on the activation of AMPK, PI3K/Akt, and P38 pathways. (3) BBR could suppress inflammation by blocking the MAPK pathways in an AMPK-dependent manner, inhibiting the classic NF-κB signaling pathway; inhibiting the Rho GTPase pathway, which was proved to play a role in NF-κB regulation, and attenuating the transcription activity of AP-1, which was possible to be mediated by PPARγ activation. The black lines/boxes and red lines/boxes indicate pathways and molecules involved in the antioxidant or anti-inflammatory activity of BBR, respectively. Red boxes with black frame indicate pathways and molecules responsible for both antioxidant and anti-inflammatory activities of BBR. The symbols of “?” indicate possible mechanisms and pathways that need to be further verified. There was a vicious cycle between oxidative stress and inflammation, which was possibly able to be terminated by BBR administration.
Paper: Antioxidant and Anti-Inflammatory Activities of Berberine in the Treatment of Diabetes Mellitus. Zheng Li, et al. Evid Based Complement Alternat Med. 2014;2014:289264. PMC3942282, F1
Pathway figure: The molecular mechanisms and pathways of BBR in reducing oxidative stress and inflammation
